Participants:
- (7Z)-tetradecenoyl-[ACP]: GENERIC:14039; reactive part O-(S-7Z-tetradecenoylpantetheine-4'-phosphoryl)-L-serine residue (CHEBI:138405)
- malonyl-[ACP]: GENERIC:9623; reactive part O-(S-malonylpantetheine-4'-phosphoryl)-L-serine residue (CHEBI:78449)
- H(+) [hydron]: CHEBI:15378; formula H, charge 1; SMILES [H+]
- 3-oxo-(9Z)-hexadecenoyl-[ACP]: GENERIC:14038; reactive part O-[S-3-oxo-(9Z-hexadecenoylpantetheine)-4'-phosphoryl]-L-serine residue (CHEBI:138406)
- holo-[ACP]: GENERIC:9685; reactive part O-(pantetheine-4'-phosphoryl)-L-serine residue (CHEBI:64479)
- CO2 [carbon dioxide]: CHEBI:16526; formula CO2, charge 0; SMILES O=C=O
Reaction SMILES (left to right): *N[C@@H](COP(=O)([O-])OCC(C)(C)[C@@H](O)C(=O)NCCC(=O)NCCSC(=O)CCCCC/C=C\CCCCCC)C(*)=O.*N[C@@H](COP(=O)([O-])OCC(C)(C)[C@@H](O)C(=O)NCCC(=O)NCCSC(=O)CC(=O)[O-])C(*)=O.[H+]>>*N[C@@H](COP(=O)([O-])OCC(C)(C)[C@@H](O)C(=O)NCCC(=O)NCCSC(=O)CC(=O)CCCCC/C=C\CCCCCC)C(*)=O.*N[C@@H](COP(=O)([O-])OCC(C)(C)[C@@H](O)C(=O)NCCC(=O)NCCS)C(*)=O.O=C=O
Status: approved, chemically balanced.

Enzymes curated in Swiss-Prot (1 proteins, 1 organisms):
- Escherichia coli (strain K12): fabB, 3-oxoacyl-[acyl-carrier-protein] synthase 1 (P0A953; physiological direction left-to-right; experimental; PMID:8910376)

Literature: PMID:8910376

These participants make up RHEA:54924: (7Z)-tetradecenoyl-[ACP] + malonyl-[ACP] + H(+) = 3-oxo-(9Z)-hexadecenoyl-[ACP] + holo-[ACP] + CO2
Gene Ontology function: GO:0004315 3-oxoacyl-[acyl-carrier-protein] synthase activity
Specific form of: a fatty acyl-[ACP] + malonyl-[ACP] + H(+) = a 3-oxoacyl-[ACP] + holo-[ACP] + CO2 (RHEA:22836)
